C4 acid pathway in Solanum lycopersicum (Tomato) (Lycopersicon esculentum)

Class: Photosynthesis

Member: NADP-dependent malic enzyme, chloroplastic, UniProt P37222, EC 1.1.1.40
  (S)-malate + NADP(+) = pyruvate + CO2 + NADPH [RHEA:18253]
  oxaloacetate + H(+) = pyruvate + CO2 [RHEA:15641]
  Cofactors: Mg(2+), Mn(2+)
  Location: Plastid, chloroplast
  Function: The chloroplastic ME isoform decarboxylates malate shuttled from neighboring mesophyll cells. The CO(2) released is then refixed by ribulose-bisphosphate carboxylase. This pathway eliminates the photorespiratory loss of CO(2) that occurs in most plants.
